MNXR123971: D-Cysteine transport via proton symport

Reaction: PMF [side 1] + D-cysteine [side 1] = PMF [side 2] + D-cysteine [side 2]
Mass and charge balanced. Transport between compartments.

The same reaction in each source database:
- ModelSEED rxn12613 (D-Cysteine transport via proton symport): H+ [outside] + D-Cysteine [outside] = H+ [inside] + D-Cysteine [inside]
